belinostat (part 1 of 3)
Homo sapiens, Comparative Toxicogenomics Database, MeSH C487081

Belinostat results in increased expression of mRNA:
- ACADSB, ADCYAP1, ANGPT1, ANO3, ANXA2, ANXA2P2, AP5M1, APELA, ARHGAP24, ARRB1, ATP8B1, BAG2, BBS9, BCL11A, BEX5, BMP5, BMPER, BNC2, BORCS8, C11orf96, C8orf34, C8orf34-AS1, CALB1, CASP8, CCDC69, CCL26, CD24, CD9, CDH1, CDH18, CDH3, CDH9, CEP126, CEP85L, CHGA, CHODL, CHRM3, CHRNA3, CIMAP3, CLDN7, CNMD, CNTN1, COL1A2, COL21A1, COLEC12, COMTD1, CPNE4, CR1L, CRIP1, CRIPTO, CRYBG1, CTHRC1, CXCL12, CXCL14, CXCL5, CYP1B1, CYP26A1, DACT1, DEPDC7, DEPTOR, DIAPH2, DKK1, DNER, DOK5, DPPA2, DPPA5, DUSP10, EDN1, EDNRA, EDNRB, EFNA1, ELMOD1, EPB41L3, EPB41L5, EPCAM, EPHA1, EPHA3, EPHA7, ERVH-1, ERVH48-1, ERVMER61-1, ESRG, ETS1, F2RL1, FAM162B, FAM43A, FGF4, FLT1, FOXC2, FOXD3, FOXH1, FOXO1, FZD7, GABRB3, GAD1, GALNT3, GAP43, GATA3, GLB1L3, GNG11, GREM1, GRHL3, HAPLN1, HEY2, HHEX, HLA-DPB2, HMX2, HPDL, HPGD, ID4, IDH3A, IFI16, IL20RB, INHBA, IRX1, IRX2, ITIH5, ITM2A, KDR, KIAA0040, KLF5, KRT18, LACTB, LAMA4, LGI1, LHX8, LINC00545, LINC00698, LINC01003, LPAR6, LRRC17, LRRN3, LRRTM1, LYZL6, MACC1, MAGI2, MAP1LC3C, MBNL3, MCOLN3, MEOX1, MSX1, MSX2, MUC15, MYLIP, MYO3B, MYOF, NANOG, NAV3, NEAT1, NEFL (PMID 26272509)
- NME8, NMI, NOG, NPFFR2, NPR3, NPY, NQO1, NRP1, OLFM3, OLFML3, PAX3, PAX7, PCDH10, PCDH8, PDGFA, PDLIM1, PDPN, PHLDA1, PHLDA2, PIM1, PIPOX, PITX2, PKDCC, PLA2G2A, PLA2G4A, PLAU, PODXL, POLR3G, POU2F3, POU5F1, POU5F1B, POU5F1P3, POU5F1P4, PPARGC1B, PPIC, PPM1K, PPP1R3B, PRDM14, PRKACA, RAB3C, RABGAP1L, RARRES2, RASEF, RELN, RHOB, RNF144B, RNF150, RNF217, RUNX1T1, S100A10, SCG3, SCGB3A2, SCML1, SCNN1A, SEMA3C, SEMA3E, SEPTIN6, SERPINB9, SERPINI1, SESN3, SEZ6, SFMBT2, SGK3, SLC35D3, SLC38A4, SLC38A6, SLC43A1, SLCO1B1, SLCO4C1, SLIT1, SLIT2, SMARCA2, SNAI2, SNAP25, SOX8, SP140L, SPINK2, SST, STMN2, SULT1C2, TACSTD2, TAFA2, TAOK3, TC2N, TFAP2A, TFAP2B, TFAP2C, TFPI, THRB, CDC50B, TMEM64, TNIK, TPD52L1, TRNP1, TTC29, UGT3A1, UGT8, USP28, UTF1, VASH2, VENTX, VHRT, WFDC2, ZFHX4-AS1, ZFP42, ZIC3, ZNF750 (PMID 26272509)
- ACKR3, AK7, C4orf33, CCDC34, CFAP119, CFAP20DC, CHST15, CLRN1, CRB1, CYP39A1, DCAF7, DYNLT5, EXOC3-AS1, EZH1, F13A1, FUT9, GLDN, GRIA3, GRIK1, HLA-B, HOXA-AS2, HOXD3, HOXD4, ICE2, IMPG1, ITGA2, KDM4C, KLHL18, LINC00491, MAP3K8, NEGR1, NTRK3, NUDT12, PDE7B, PEX13, POU6F2, PPP4R4, PURPL, RAB29, SCLT1, SIAE, SKAP2, SLC6A2, SLFN12, TYMSOS, XKR6, ZMAT3, ZNF397, ZNF439, ZNF562 (PMID 27188386)
- CCN2, CDKN1A, CLU, DHRS2, DNAJB1, H1-0, H1-10, IFNGR1, MAP1LC3B, ODC1, PEG10, SAT1, TACC1, TUFT1 (PMID 19606018)
- CCN1, CXCL8, IGF1, IL6, TGFB2, WNT10, WNT3A, WNT4, WNT7B (PMID 23671600)

Belinostat results in decreased expression of mRNA:
- ABCC6, ACACB, ACP5, ACSL5, ADAMTS3, ADI1, AKNA, ALDOB, AMPD3, ANGPT2, ANXA4, AOX1, APOC1, ARAP3, ARHGEF4, ARSD, ASGR1, ASNS, AVEN, B3GALNT1, BFSP1, C10orf143, CA4, CABLES1, CALHM6, CAPRIN1, CARD10, CARD8-AS1, CDH9, CDK3, CDX4, CFTR, CLRN3, CMPK2, CNTNAP4, COCH, COL26A1, COL6A6, CPNE2, CTSK, CTSO, CXCL12, CYFIP1, CYTH1, DCDC2, DDC, DEFB1, DIO1, DOCK10, DPP10-AS1, DRC8, DTX3L, DUSP9, ECHDC2, EPDR1, ERMAP, ETV5, F10, F2RL1, FABP1, FAM174B, FAR2, FBLN2, FBN1, FBN3, FBXW4, FMO5, FOLR1, FREM1, GALNT17, GBA3, GBE1, GCAT, GLT8D2, GPR143, GPR27, GPX7, GRK6, HAPLN4, HBE1, HGD, HKDC1, HLA-DPA1, HPX, HUNK, HYI, IDNK, IFIT3, IL17D, IL17RB, IL4R, INPP1, ITGA3, ITPRIPL2, KANSL1L, KCNJ2, LPAR1, LRRC10B, MAP3K5, MARVELD1, MCHR1, MGAM, MLANA, MTHFS, NANOS1, NIPAL2, NSUN7, OCIAD2, PARP9, PARVB, PBX2, PCDH7, PCSK9, PDGFA, PLCE1, PLEKHA2, PLG, PLPP5, PNLIPRP2, PRIMA1, PSTK, PTP4A3, PTPN3, PTPN5, PYROXD2, RARRES1, RCBTB2, RFLNA, RNF180, SEMA3B, SEMA3F, SERPINA1, SERPINA7, SERPINB1, SHROOM1, SLC25A21, SLC35F3, SLC44A3, SLC7A11, SNX10, SPX, SSPN, STC2, STK32A, SULT1C2, SULT2A1, SUSD1, SYNM, TCAIM, TFF1 (PMID 27188386)
- TFF2, TMEM220, TMEM44, TMEM51, TMT1B, TRIB3, TXNRD3, UNC93A, UTS2B, ZBTB1, ZBTB38, ZDHHC8BP, ZFP36, ZMYM6, ZNF185 (PMID 27188386)
- ADA, ADAM12, ADGRG1, ADGRL3, AFP, ARHGEF37, ASTN1, B3GNT5, BCL2, BMPR1B, C14orf39, CALML4, CCKBR, CCND2, CNTN3, COLGALT2, CRYBA4, DAZL, DENND1A, E2F2, ELOVL2, EPHB2, FAM222A, FBLN1, FBLN7, FBXO43, FGF9, FZD5, GFRA1, GLIS3, GPC6, GSEC, H2BC12, H2BC5, HEG1, HES5, HESX1, HLA-DMB, HOMER2, IL17RD, ITGB5, KCNJ13, KIAA1549L, LCTL, LHX2, LIMCH1, LMAN1, LMO2, LMO3, LRRC55, MACROH2A1, MAP6, MAP7D2, MFNG, MIAT, MIR124-2HG, MPPED2, MYLK, NCALD, NCAN, NDP, NELL2, NETO2, NIFK-AS1, NLGN3, NOL4, NRXN2, NUCB2, NXPH2, ORM2, PDE10A, PIEZO1, PLD5, PLXNC1, PNMA2, PRSS23, PTX3, RAX, RBFOX3, ROBO2, RTN1, S1PR3, SDSL, SEMA6D, SHISAL1, SIX3, SLC16A14, SLC9B2, SMOC1, SOCS3, SYNJ2, TIMP3, TMEM221, TNC, TOX2, WIF1, WNT5B (PMID 26272509)
- ABL1, AURKA, AURKB, BCLAF1, BIRC5, CAD, CCNA2, CCNB1, CDC25B, CDK1, CDK4, CDKN2A, CTPS1, DDX21, EIF4G2, INCENP, KEAP1, KPNB1, MCM3, MCM7, PA2G4, RAC1, RAN, RCC2, TP53, TPX2, TYMS (PMID 19606018)

Belinostat results in increased expression of protein:
- BCL2L11, NFKB1, NFKBIA (PMID 18223231)
- CDKN1A, CLU (PMID 19234609)
- TWIST1, VIM (PMID 23671600)

Belinostat results in increased cleavage of protein:
- CASP3, CASP9, PARP1 (PMID 18223231)
- CASP7 (PMID 25537862)

Belinostat results in increased phosphorylation of protein:
- AKT1, GSK3B (PMID 23671600)

Belinostat results in decreased activity of protein:
- AURKA, AURKB (PMID 19606018)

Belinostat results in decreased expression of protein:
- AURKA, AURKB (PMID 19606018)

Belinostat results in increased acetylation of protein:
- RELA (PMID 18223231)

Interactions in context:
- [NOG protein co-treated with belinostat co-treated with dorsomorphin co-treated with 4-(5-benzo(1,3)dioxol-5-yl-4-pyridin-2-yl-1H-imidazol-2-yl)benzamide] results in increased expression of ACSM3 mRNA (PMID 27188386)
- [NOG protein co-treated with belinostat co-treated with dorsomorphin co-treated with 4-(5-benzo(1,3)dioxol-5-yl-4-pyridin-2-yl-1H-imidazol-2-yl)benzamide] results in decreased expression of ADA mRNA (PMID 27188386)
- [NOG protein co-treated with belinostat co-treated with dorsomorphin co-treated with 4-(5-benzo(1,3)dioxol-5-yl-4-pyridin-2-yl-1H-imidazol-2-yl)benzamide] results in decreased expression of ADAM12 mRNA (PMID 27188386)
- [NOG protein co-treated with belinostat co-treated with dorsomorphin co-treated with 4-(5-benzo(1,3)dioxol-5-yl-4-pyridin-2-yl-1H-imidazol-2-yl)benzamide] results in increased expression of ADAMTS15 mRNA (PMID 27188386)
- [NOG protein co-treated with belinostat co-treated with dorsomorphin co-treated with 4-(5-benzo(1,3)dioxol-5-yl-4-pyridin-2-yl-1H-imidazol-2-yl)benzamide] results in increased expression of ADCYAP1 mRNA (PMID 27188386)
- [NOG protein co-treated with belinostat co-treated with dorsomorphin co-treated with 4-(5-benzo(1,3)dioxol-5-yl-4-pyridin-2-yl-1H-imidazol-2-yl)benzamide] results in decreased expression of ADGRG1 mRNA (PMID 27188386)
- [NOG protein co-treated with belinostat co-treated with dorsomorphin co-treated with 4-(5-benzo(1,3)dioxol-5-yl-4-pyridin-2-yl-1H-imidazol-2-yl)benzamide] results in decreased expression of ADGRL3 mRNA (PMID 27188386)
- [NOG protein co-treated with belinostat co-treated with dorsomorphin co-treated with 4-(5-benzo(1,3)dioxol-5-yl-4-pyridin-2-yl-1H-imidazol-2-yl)benzamide] results in increased expression of ANGPT1 mRNA (PMID 27188386)
- [NOG protein co-treated with belinostat co-treated with dorsomorphin co-treated with 4-(5-benzo(1,3)dioxol-5-yl-4-pyridin-2-yl-1H-imidazol-2-yl)benzamide] results in decreased expression of ANKS1B mRNA (PMID 27188386)
- [NOG protein co-treated with belinostat co-treated with dorsomorphin co-treated with 4-(5-benzo(1,3)dioxol-5-yl-4-pyridin-2-yl-1H-imidazol-2-yl)benzamide] results in increased expression of ANO3 mRNA (PMID 27188386)
- [NOG protein co-treated with belinostat co-treated with dorsomorphin co-treated with 4-(5-benzo(1,3)dioxol-5-yl-4-pyridin-2-yl-1H-imidazol-2-yl)benzamide] results in increased expression of ANXA2 mRNA (PMID 27188386)
- [NOG protein co-treated with belinostat co-treated with dorsomorphin co-treated with 4-(5-benzo(1,3)dioxol-5-yl-4-pyridin-2-yl-1H-imidazol-2-yl)benzamide] results in increased expression of ANXA2P2 mRNA (PMID 27188386)
- [NOG protein co-treated with belinostat co-treated with dorsomorphin co-treated with 4-(5-benzo(1,3)dioxol-5-yl-4-pyridin-2-yl-1H-imidazol-2-yl)benzamide] results in increased expression of ARHGAP24 mRNA (PMID 27188386)
- [NOG protein co-treated with belinostat co-treated with dorsomorphin co-treated with 4-(5-benzo(1,3)dioxol-5-yl-4-pyridin-2-yl-1H-imidazol-2-yl)benzamide] results in decreased expression of ARHGEF37 mRNA (PMID 27188386)
- [NOG protein co-treated with belinostat co-treated with dorsomorphin co-treated with 4-(5-benzo(1,3)dioxol-5-yl-4-pyridin-2-yl-1H-imidazol-2-yl)benzamide] results in decreased expression of ARNT2 mRNA (PMID 27188386)
- [NOG protein co-treated with belinostat co-treated with dorsomorphin co-treated with 4-(5-benzo(1,3)dioxol-5-yl-4-pyridin-2-yl-1H-imidazol-2-yl)benzamide] results in increased expression of ARRB1 mRNA (PMID 27188386)
- [NOG protein co-treated with belinostat co-treated with dorsomorphin co-treated with 4-(5-benzo(1,3)dioxol-5-yl-4-pyridin-2-yl-1H-imidazol-2-yl)benzamide] results in increased expression of ATP8B1 mRNA (PMID 27188386)
- [NOG protein co-treated with belinostat co-treated with dorsomorphin co-treated with 4-(5-benzo(1,3)dioxol-5-yl-4-pyridin-2-yl-1H-imidazol-2-yl)benzamide] results in decreased expression of B3GNT5 mRNA (PMID 27188386)
- [NOG protein co-treated with belinostat co-treated with dorsomorphin co-treated with 4-(5-benzo(1,3)dioxol-5-yl-4-pyridin-2-yl-1H-imidazol-2-yl)benzamide] results in increased expression of BAG2 mRNA (PMID 27188386)
- [NOG protein co-treated with belinostat co-treated with dorsomorphin co-treated with 4-(5-benzo(1,3)dioxol-5-yl-4-pyridin-2-yl-1H-imidazol-2-yl)benzamide] results in increased expression of BAMBI mRNA (PMID 27188386)
- [NOG protein co-treated with belinostat co-treated with dorsomorphin co-treated with 4-(5-benzo(1,3)dioxol-5-yl-4-pyridin-2-yl-1H-imidazol-2-yl)benzamide] results in increased expression of BBS9 mRNA (PMID 27188386)
- [NOG protein co-treated with belinostat co-treated with dorsomorphin co-treated with 4-(5-benzo(1,3)dioxol-5-yl-4-pyridin-2-yl-1H-imidazol-2-yl)benzamide] results in increased expression of BCL11A mRNA (PMID 27188386)
- [NOG protein co-treated with belinostat co-treated with dorsomorphin co-treated with 4-(5-benzo(1,3)dioxol-5-yl-4-pyridin-2-yl-1H-imidazol-2-yl)benzamide] results in decreased expression of BCL2 mRNA (PMID 27188386)
- [NOG protein co-treated with belinostat co-treated with dorsomorphin co-treated with 4-(5-benzo(1,3)dioxol-5-yl-4-pyridin-2-yl-1H-imidazol-2-yl)benzamide] results in increased expression of BEX5 mRNA (PMID 27188386)
- [NOG protein co-treated with belinostat co-treated with dorsomorphin co-treated with 4-(5-benzo(1,3)dioxol-5-yl-4-pyridin-2-yl-1H-imidazol-2-yl)benzamide] results in increased expression of BMP5 mRNA (PMID 27188386)
- [NOG protein co-treated with belinostat co-treated with dorsomorphin co-treated with 4-(5-benzo(1,3)dioxol-5-yl-4-pyridin-2-yl-1H-imidazol-2-yl)benzamide] results in increased expression of BMPER mRNA (PMID 27188386)
- [NOG protein co-treated with belinostat co-treated with dorsomorphin co-treated with 4-(5-benzo(1,3)dioxol-5-yl-4-pyridin-2-yl-1H-imidazol-2-yl)benzamide] results in increased expression of BNC2 mRNA (PMID 27188386)
- [NOG protein co-treated with belinostat co-treated with dorsomorphin co-treated with 4-(5-benzo(1,3)dioxol-5-yl-4-pyridin-2-yl-1H-imidazol-2-yl)benzamide] results in increased expression of BORCS8 mRNA (PMID 27188386)
- [NOG protein co-treated with belinostat co-treated with dorsomorphin co-treated with 4-(5-benzo(1,3)dioxol-5-yl-4-pyridin-2-yl-1H-imidazol-2-yl)benzamide] results in increased expression of BSPRY mRNA (PMID 27188386)
- [NOG protein co-treated with belinostat co-treated with dorsomorphin co-treated with 4-(5-benzo(1,3)dioxol-5-yl-4-pyridin-2-yl-1H-imidazol-2-yl)benzamide] results in increased expression of C11ORF96 mRNA (PMID 27188386)
- [NOG protein co-treated with belinostat co-treated with dorsomorphin co-treated with 4-(5-benzo(1,3)dioxol-5-yl-4-pyridin-2-yl-1H-imidazol-2-yl)benzamide] results in decreased expression of C14ORF39 mRNA (PMID 27188386)
- [NOG protein co-treated with belinostat co-treated with dorsomorphin co-treated with 4-(5-benzo(1,3)dioxol-5-yl-4-pyridin-2-yl-1H-imidazol-2-yl)benzamide] results in increased expression of C19ORF33 mRNA (PMID 27188386)
- [NOG protein co-treated with belinostat co-treated with dorsomorphin co-treated with 4-(5-benzo(1,3)dioxol-5-yl-4-pyridin-2-yl-1H-imidazol-2-yl)benzamide] results in increased expression of C8ORF34 mRNA (PMID 27188386)
- [NOG protein co-treated with belinostat co-treated with dorsomorphin co-treated with 4-(5-benzo(1,3)dioxol-5-yl-4-pyridin-2-yl-1H-imidazol-2-yl)benzamide] results in increased expression of C8ORF34-AS1 mRNA (PMID 27188386)
- [NOG protein co-treated with belinostat co-treated with dorsomorphin co-treated with 4-(5-benzo(1,3)dioxol-5-yl-4-pyridin-2-yl-1H-imidazol-2-yl)benzamide] results in decreased expression of CALML4 mRNA (PMID 27188386)
- Bortezomib promotes the reaction [belinostat results in increased cleavage of CASP3 protein] (PMID 18223231)
- [NOG protein co-treated with belinostat co-treated with dorsomorphin co-treated with 4-(5-benzo(1,3)dioxol-5-yl-4-pyridin-2-yl-1H-imidazol-2-yl)benzamide] results in increased expression of CASP8 mRNA (PMID 27188386)
- Bortezomib promotes the reaction [belinostat results in increased cleavage of CASP9 protein] (PMID 18223231)
- [NOG protein co-treated with belinostat co-treated with dorsomorphin co-treated with 4-(5-benzo(1,3)dioxol-5-yl-4-pyridin-2-yl-1H-imidazol-2-yl)benzamide] results in increased expression of CCDC140 mRNA (PMID 27188386)
- [NOG protein co-treated with belinostat co-treated with dorsomorphin co-treated with 4-(5-benzo(1,3)dioxol-5-yl-4-pyridin-2-yl-1H-imidazol-2-yl)benzamide] results in increased expression of CCDC69 mRNA (PMID 27188386)
- [NOG protein co-treated with belinostat co-treated with dorsomorphin co-treated with 4-(5-benzo(1,3)dioxol-5-yl-4-pyridin-2-yl-1H-imidazol-2-yl)benzamide] results in decreased expression of CCKBR mRNA (PMID 27188386)
- [NOG protein co-treated with belinostat co-treated with dorsomorphin co-treated with 4-(5-benzo(1,3)dioxol-5-yl-4-pyridin-2-yl-1H-imidazol-2-yl)benzamide] results in increased expression of CCL26 mRNA (PMID 27188386)
- [NOG protein co-treated with belinostat co-treated with dorsomorphin co-treated with 4-(5-benzo(1,3)dioxol-5-yl-4-pyridin-2-yl-1H-imidazol-2-yl)benzamide] results in decreased expression of CCND2 mRNA (PMID 27188386)
- [NOG protein co-treated with belinostat co-treated with dorsomorphin co-treated with 4-(5-benzo(1,3)dioxol-5-yl-4-pyridin-2-yl-1H-imidazol-2-yl)benzamide] results in increased expression of CD24 mRNA (PMID 27188386)
- [NOG protein co-treated with belinostat co-treated with dorsomorphin co-treated with 4-(5-benzo(1,3)dioxol-5-yl-4-pyridin-2-yl-1H-imidazol-2-yl)benzamide] results in increased expression of CD9 mRNA (PMID 27188386)
- [NOG protein co-treated with belinostat co-treated with dorsomorphin co-treated with 4-(5-benzo(1,3)dioxol-5-yl-4-pyridin-2-yl-1H-imidazol-2-yl)benzamide] results in increased expression of CDH1 mRNA (PMID 27188386)
- [NOG protein co-treated with belinostat co-treated with dorsomorphin co-treated with 4-(5-benzo(1,3)dioxol-5-yl-4-pyridin-2-yl-1H-imidazol-2-yl)benzamide] results in increased expression of CDH3 mRNA (PMID 27188386)
- belinostat promotes the reaction [Decitabine results in increased expression of CDKN1A mRNA] (PMID 19234609)
- belinostat promotes the reaction [Decitabine results in increased expression of CDKN1A protein] (PMID 19234609)
- [NOG protein co-treated with belinostat co-treated with dorsomorphin co-treated with 4-(5-benzo(1,3)dioxol-5-yl-4-pyridin-2-yl-1H-imidazol-2-yl)benzamide] results in increased expression of CEP126 mRNA (PMID 27188386)
- [NOG protein co-treated with belinostat co-treated with dorsomorphin co-treated with 4-(5-benzo(1,3)dioxol-5-yl-4-pyridin-2-yl-1H-imidazol-2-yl)benzamide] results in increased expression of CEP85L mRNA (PMID 27188386)
- [NOG protein co-treated with belinostat co-treated with dorsomorphin co-treated with 4-(5-benzo(1,3)dioxol-5-yl-4-pyridin-2-yl-1H-imidazol-2-yl)benzamide] results in increased expression of CHGA mRNA (PMID 27188386)
- [NOG protein co-treated with belinostat co-treated with dorsomorphin co-treated with 4-(5-benzo(1,3)dioxol-5-yl-4-pyridin-2-yl-1H-imidazol-2-yl)benzamide] results in increased expression of CHODL mRNA (PMID 27188386)
- [NOG protein co-treated with belinostat co-treated with dorsomorphin co-treated with 4-(5-benzo(1,3)dioxol-5-yl-4-pyridin-2-yl-1H-imidazol-2-yl)benzamide] results in increased expression of CHRM3 mRNA (PMID 27188386)
- [NOG protein co-treated with belinostat co-treated with dorsomorphin co-treated with 4-(5-benzo(1,3)dioxol-5-yl-4-pyridin-2-yl-1H-imidazol-2-yl)benzamide] results in increased expression of CHRNA3 mRNA (PMID 27188386)
- [NOG protein co-treated with belinostat co-treated with dorsomorphin co-treated with 4-(5-benzo(1,3)dioxol-5-yl-4-pyridin-2-yl-1H-imidazol-2-yl)benzamide] results in increased expression of CIMAP3 mRNA (PMID 27188386)
- [NOG protein co-treated with belinostat co-treated with dorsomorphin co-treated with 4-(5-benzo(1,3)dioxol-5-yl-4-pyridin-2-yl-1H-imidazol-2-yl)benzamide] results in increased expression of CLDN7 mRNA (PMID 27188386)
- belinostat promotes the reaction [Decitabine results in increased expression of CLU mRNA] (PMID 19234609)
- belinostat promotes the reaction [Decitabine results in increased expression of CLU protein] (PMID 19234609)
- [NOG protein co-treated with belinostat co-treated with dorsomorphin co-treated with 4-(5-benzo(1,3)dioxol-5-yl-4-pyridin-2-yl-1H-imidazol-2-yl)benzamide] results in decreased expression of CNKSR2 mRNA (PMID 27188386)
- [NOG protein co-treated with belinostat co-treated with dorsomorphin co-treated with 4-(5-benzo(1,3)dioxol-5-yl-4-pyridin-2-yl-1H-imidazol-2-yl)benzamide] results in increased expression of CNMD mRNA (PMID 27188386)
- [NOG protein co-treated with belinostat co-treated with dorsomorphin co-treated with 4-(5-benzo(1,3)dioxol-5-yl-4-pyridin-2-yl-1H-imidazol-2-yl)benzamide] results in increased expression of CNTN1 mRNA (PMID 27188386)
- [NOG protein co-treated with belinostat co-treated with dorsomorphin co-treated with 4-(5-benzo(1,3)dioxol-5-yl-4-pyridin-2-yl-1H-imidazol-2-yl)benzamide] results in decreased expression of CNTN3 mRNA (PMID 27188386)
- [NOG protein co-treated with belinostat co-treated with dorsomorphin co-treated with 4-(5-benzo(1,3)dioxol-5-yl-4-pyridin-2-yl-1H-imidazol-2-yl)benzamide] results in increased expression of COBL mRNA (PMID 27188386)
- [NOG protein co-treated with belinostat co-treated with dorsomorphin co-treated with 4-(5-benzo(1,3)dioxol-5-yl-4-pyridin-2-yl-1H-imidazol-2-yl)benzamide] results in increased expression of COL1A2 mRNA (PMID 27188386)
- [NOG protein co-treated with belinostat co-treated with dorsomorphin co-treated with 4-(5-benzo(1,3)dioxol-5-yl-4-pyridin-2-yl-1H-imidazol-2-yl)benzamide] results in decreased expression of COLGALT2 mRNA (PMID 27188386)
- [NOG protein co-treated with belinostat co-treated with dorsomorphin co-treated with 4-(5-benzo(1,3)dioxol-5-yl-4-pyridin-2-yl-1H-imidazol-2-yl)benzamide] results in increased expression of COMTD1 mRNA (PMID 27188386)
- [NOG protein co-treated with belinostat co-treated with dorsomorphin co-treated with 4-(5-benzo(1,3)dioxol-5-yl-4-pyridin-2-yl-1H-imidazol-2-yl)benzamide] results in increased expression of CPNE4 mRNA (PMID 27188386)
- [NOG protein co-treated with belinostat co-treated with dorsomorphin co-treated with 4-(5-benzo(1,3)dioxol-5-yl-4-pyridin-2-yl-1H-imidazol-2-yl)benzamide] results in increased expression of CR1L mRNA (PMID 27188386)
- [NOG protein co-treated with belinostat co-treated with dorsomorphin co-treated with 4-(5-benzo(1,3)dioxol-5-yl-4-pyridin-2-yl-1H-imidazol-2-yl)benzamide] results in increased expression of CRIP1 mRNA (PMID 27188386)
- [NOG protein co-treated with belinostat co-treated with dorsomorphin co-treated with 4-(5-benzo(1,3)dioxol-5-yl-4-pyridin-2-yl-1H-imidazol-2-yl)benzamide] results in decreased expression of CRYBA4 mRNA (PMID 27188386)
- [NOG protein co-treated with belinostat co-treated with dorsomorphin co-treated with 4-(5-benzo(1,3)dioxol-5-yl-4-pyridin-2-yl-1H-imidazol-2-yl)benzamide] results in increased expression of CRYBG1 mRNA (PMID 27188386)
- [NOG protein co-treated with belinostat co-treated with dorsomorphin co-treated with 4-(5-benzo(1,3)dioxol-5-yl-4-pyridin-2-yl-1H-imidazol-2-yl)benzamide] results in increased expression of CTHRC1 mRNA (PMID 27188386)
- [NOG protein co-treated with belinostat co-treated with dorsomorphin co-treated with 4-(5-benzo(1,3)dioxol-5-yl-4-pyridin-2-yl-1H-imidazol-2-yl)benzamide] results in increased expression of CXCL12 mRNA (PMID 27188386)
- [NOG protein co-treated with belinostat co-treated with dorsomorphin co-treated with 4-(5-benzo(1,3)dioxol-5-yl-4-pyridin-2-yl-1H-imidazol-2-yl)benzamide] results in increased expression of CXCL5 mRNA (PMID 27188386)
- [NOG protein co-treated with belinostat co-treated with dorsomorphin co-treated with 4-(5-benzo(1,3)dioxol-5-yl-4-pyridin-2-yl-1H-imidazol-2-yl)benzamide] results in increased expression of DACT1 mRNA (PMID 27188386)
- [NOG protein co-treated with belinostat co-treated with dorsomorphin co-treated with 4-(5-benzo(1,3)dioxol-5-yl-4-pyridin-2-yl-1H-imidazol-2-yl)benzamide] results in decreased expression of DAZL mRNA (PMID 27188386)
- [NOG protein co-treated with belinostat co-treated with dorsomorphin co-treated with 4-(5-benzo(1,3)dioxol-5-yl-4-pyridin-2-yl-1H-imidazol-2-yl)benzamide] results in increased expression of DCC mRNA (PMID 27188386)
- [NOG protein co-treated with belinostat co-treated with dorsomorphin co-treated with 4-(5-benzo(1,3)dioxol-5-yl-4-pyridin-2-yl-1H-imidazol-2-yl)benzamide] results in decreased expression of DENND1A mRNA (PMID 27188386)
- [NOG protein co-treated with belinostat co-treated with dorsomorphin co-treated with 4-(5-benzo(1,3)dioxol-5-yl-4-pyridin-2-yl-1H-imidazol-2-yl)benzamide] results in increased expression of DEPDC7 mRNA (PMID 27188386)
- [NOG protein co-treated with belinostat co-treated with dorsomorphin co-treated with 4-(5-benzo(1,3)dioxol-5-yl-4-pyridin-2-yl-1H-imidazol-2-yl)benzamide] results in increased expression of DEPTOR mRNA (PMID 27188386)
- [NOG protein co-treated with belinostat co-treated with dorsomorphin co-treated with 4-(5-benzo(1,3)dioxol-5-yl-4-pyridin-2-yl-1H-imidazol-2-yl)benzamide] results in decreased expression of DGKI mRNA (PMID 27188386)
- [NOG protein co-treated with belinostat co-treated with dorsomorphin co-treated with 4-(5-benzo(1,3)dioxol-5-yl-4-pyridin-2-yl-1H-imidazol-2-yl)benzamide] results in increased expression of DHRS2 mRNA (PMID 27188386)
- [NOG protein co-treated with belinostat co-treated with dorsomorphin co-treated with 4-(5-benzo(1,3)dioxol-5-yl-4-pyridin-2-yl-1H-imidazol-2-yl)benzamide] results in increased expression of DIAPH2 mRNA (PMID 27188386)
- [NOG protein co-treated with belinostat co-treated with dorsomorphin co-treated with 4-(5-benzo(1,3)dioxol-5-yl-4-pyridin-2-yl-1H-imidazol-2-yl)benzamide] results in increased expression of DNER mRNA (PMID 27188386)
- [NOG protein co-treated with belinostat co-treated with dorsomorphin co-treated with 4-(5-benzo(1,3)dioxol-5-yl-4-pyridin-2-yl-1H-imidazol-2-yl)benzamide] results in increased expression of DPPA2 mRNA (PMID 27188386)
- [NOG protein co-treated with belinostat co-treated with dorsomorphin co-treated with 4-(5-benzo(1,3)dioxol-5-yl-4-pyridin-2-yl-1H-imidazol-2-yl)benzamide] results in increased expression of DPPA5 mRNA (PMID 27188386)
- [NOG protein co-treated with belinostat co-treated with dorsomorphin co-treated with 4-(5-benzo(1,3)dioxol-5-yl-4-pyridin-2-yl-1H-imidazol-2-yl)benzamide] results in increased expression of EAF2 mRNA (PMID 27188386)
- [NOG protein co-treated with belinostat co-treated with dorsomorphin co-treated with 4-(5-benzo(1,3)dioxol-5-yl-4-pyridin-2-yl-1H-imidazol-2-yl)benzamide] results in increased expression of EDN1 mRNA (PMID 27188386)
- [NOG protein co-treated with belinostat co-treated with dorsomorphin co-treated with 4-(5-benzo(1,3)dioxol-5-yl-4-pyridin-2-yl-1H-imidazol-2-yl)benzamide] results in increased expression of EDNRA mRNA (PMID 27188386)
- [NOG protein co-treated with belinostat co-treated with dorsomorphin co-treated with 4-(5-benzo(1,3)dioxol-5-yl-4-pyridin-2-yl-1H-imidazol-2-yl)benzamide] results in increased expression of EDNRB mRNA (PMID 27188386)
- [NOG protein co-treated with belinostat co-treated with dorsomorphin co-treated with 4-(5-benzo(1,3)dioxol-5-yl-4-pyridin-2-yl-1H-imidazol-2-yl)benzamide] results in increased expression of EFNA1 mRNA (PMID 27188386)
- [NOG protein co-treated with belinostat co-treated with dorsomorphin co-treated with 4-(5-benzo(1,3)dioxol-5-yl-4-pyridin-2-yl-1H-imidazol-2-yl)benzamide] results in decreased expression of EGF mRNA (PMID 27188386)
- [NOG protein co-treated with belinostat co-treated with dorsomorphin co-treated with 4-(5-benzo(1,3)dioxol-5-yl-4-pyridin-2-yl-1H-imidazol-2-yl)benzamide] results in increased expression of ELMOD1 mRNA (PMID 27188386)
- [NOG protein co-treated with belinostat co-treated with dorsomorphin co-treated with 4-(5-benzo(1,3)dioxol-5-yl-4-pyridin-2-yl-1H-imidazol-2-yl)benzamide] results in decreased expression of ELOVL2 mRNA (PMID 27188386)
- [NOG protein co-treated with belinostat co-treated with dorsomorphin co-treated with 4-(5-benzo(1,3)dioxol-5-yl-4-pyridin-2-yl-1H-imidazol-2-yl)benzamide] results in decreased expression of EOLA2-DT mRNA (PMID 27188386)
- [NOG protein co-treated with belinostat co-treated with dorsomorphin co-treated with 4-(5-benzo(1,3)dioxol-5-yl-4-pyridin-2-yl-1H-imidazol-2-yl)benzamide] results in increased expression of EPB41L3 mRNA (PMID 27188386)
- [NOG protein co-treated with belinostat co-treated with dorsomorphin co-treated with 4-(5-benzo(1,3)dioxol-5-yl-4-pyridin-2-yl-1H-imidazol-2-yl)benzamide] results in increased expression of EPHA1 mRNA (PMID 27188386)
- [NOG protein co-treated with belinostat co-treated with dorsomorphin co-treated with 4-(5-benzo(1,3)dioxol-5-yl-4-pyridin-2-yl-1H-imidazol-2-yl)benzamide] results in decreased expression of EPHB2 mRNA (PMID 27188386)
- [NOG protein co-treated with belinostat co-treated with dorsomorphin co-treated with 4-(5-benzo(1,3)dioxol-5-yl-4-pyridin-2-yl-1H-imidazol-2-yl)benzamide] results in increased expression of ERVH48-1 mRNA (PMID 27188386)
- [NOG protein co-treated with belinostat co-treated with dorsomorphin co-treated with 4-(5-benzo(1,3)dioxol-5-yl-4-pyridin-2-yl-1H-imidazol-2-yl)benzamide] results in increased expression of ESRG mRNA (PMID 27188386)
- [NOG protein co-treated with belinostat co-treated with dorsomorphin co-treated with 4-(5-benzo(1,3)dioxol-5-yl-4-pyridin-2-yl-1H-imidazol-2-yl)benzamide] results in increased expression of ETS1 mRNA (PMID 27188386)
- [NOG protein co-treated with belinostat co-treated with dorsomorphin co-treated with 4-(5-benzo(1,3)dioxol-5-yl-4-pyridin-2-yl-1H-imidazol-2-yl)benzamide] results in increased expression of F2RL1 mRNA (PMID 27188386)
- [NOG protein co-treated with belinostat co-treated with dorsomorphin co-treated with 4-(5-benzo(1,3)dioxol-5-yl-4-pyridin-2-yl-1H-imidazol-2-yl)benzamide] results in increased expression of FABP3 mRNA (PMID 27188386)
- [NOG protein co-treated with belinostat co-treated with dorsomorphin co-treated with 4-(5-benzo(1,3)dioxol-5-yl-4-pyridin-2-yl-1H-imidazol-2-yl)benzamide] results in increased expression of FAM162B mRNA (PMID 27188386)
- [NOG protein co-treated with belinostat co-treated with dorsomorphin co-treated with 4-(5-benzo(1,3)dioxol-5-yl-4-pyridin-2-yl-1H-imidazol-2-yl)benzamide] results in decreased expression of FAM222A mRNA (PMID 27188386)
